# isethionate:NAD+ oxidoreductase
KEGG reaction R13009

[Equation]
2-Hydroxyethanesulfonate + NAD+ <=> Sulfoacetaldehyde + NADH + H+

[Compounds]
* NAD+ (C00003, C21H28N7O14P2)
* NADH (C00004, C21H29N7O14P2)
* H+ (C00080, H)
* Sulfoacetaldehyde (C00593, C2H4O4S)
* 2-Hydroxyethanesulfonate (C05123, C2H6O4S)

[Substrate-product pairs]
* Sulfoacetaldehyde / 2-Hydroxyethanesulfonate (RC00087)

[Pathways]
* Taurine and hypotaurine metabolism (map00430)
* Sulfoquinovose metabolism (map00566)
* Metabolic pathways (map01100)

[Modules]
* Sulfoquinovose degradation, beta-sulfoquinovose => isethionate (M01052)

[Enzymes]
* sulfoacetaldehyde reductase (NADH) (EC 1.1.1.433)

[Orthologs]
* sulfoacetaldehyde reductase (NADH) (sarD, tauF, K25985)

[Comment]
* NADPH (see R02600)
